Automatic matches of the figure's words to Homo sapiens gene names (unchecked): BAD, BIK, BID, DIABLO, XIAP

Caption: DR4 and DR5 Agonistic mAb-induced Apoptosis: Regulation of TRAIL/Apo2L Resistance by HDACi. Anti-DR4 and -DR5 agonistic mAbs induce apoptosis by binding to and trimerizing death receptors in place of TRAIL/Apo2L. Recombinant human TRAIL (rhTRAIL) can also be used, however, mAbs are more effective due to longer half-life in vivo. Ligation of anti-DR4 (4H6, AY4, HGS-ETR1) and anti-DR5 (such as MD5-1, KMTR2, TRA-8, and Drozitumab) agonistic mAbs to their cognate receptors (DR4 and DR5, respectively) leads to the formation of the death-inducing signaling complex (DISC) and apoptosis (as detailed in ). HDACi such as SAHA and VPA, enhance death receptor mediated apoptotic signaling by decreasing cellular levels of anti-apoptotic molecules including c-Flip, reducing the expression levels of Bcl-2 and c-IAP family members, and increasing levels pro-apoptotic Bcl-2 family members (BAK, BAX, BID, BAD, BIK). SAHA and VPA also increase surface expression of death receptors DR4 and DR5. By altering the dynamics of intracellular signaling pathways and changing the ratio of anti/proapoptotic molecules, HDACis favor the formation of a proapoptotic milieu and increase the efficiency of mAbs as anti-cancer agents, thus, overcoming resistance.
Paper: Epigenetic regulation of the TRAIL/Apo2L apoptotic pathway by histone deacetylase inhibitors: an attractive approach to bypass melanoma immunotherapy resistance. Ali R Jazirehi, et al. Am J Clin Exp Immunol. 2013;2(1):55-74. PMC3714203, F2
Pathway figure: DR4 and DR5 Agonistic mAb-induced Apoptosis: Regulation of TRAIL/Apo2L Resistance by HDACi
